Red-FMNH2-Flavoproteins (cpd28056) in ModelSEED biochemistry

formula R, charge 0

Synonyms: a reduced flavoprotein (FMNH2); flavoprotein (FMNH2); reduced flavoprotein (FMNH2)

MetaCyc Red-FMNH2-Flavoproteins

Formed in:
- NADH-P-OR-NOP + Ox-FMN-Flavoproteins <=> H+ + NAD-P-OR-NOP + Red-FMNH2-Flavoproteins (rxn19710)
Consumed in:
- FeS-Proteins + Red-FMNH2-Flavoproteins <=> 2 H+ + FeS-Proteins-Reduced + Ox-FMN-Flavoproteins (rxn19709)